Relations of Homo sapiens H2BC19P in Comparative Toxicogenomics Database, through Pathway Commons

H2BC19P is affected by acrylamide [PMID 32763439].